# Miconazole Predicted Metabolism Pathway (SMP0174779, PW176457)

Organism: Homo sapiens
Category: Metabolic

## Summary
Metabolites of Miconazole are predicted with biotransformer.

## Proteins
Cytochrome P450 1A2 (CYP1A2, P05177); Cytochrome P450 3A4 (CYP3A4, P08684)

## Compounds and other labels in the diagram
Liver; Miconazole

## References
PMID 35536252, PMID 2575218, PMID 3755823, PMID 3462722, PMID 11181494, PMID 3460094, PMID 3267210